A compound

## Properties
  Formula: C20H16O8
  Exact mass: 384.0845
  Mol weight: 384.33

## Reactions
  Versicolorone + NADP+ <=> this compound + NADPH + H+ (R09756, EC 1.1.1.353)
  (1'S,5'S)-Averufin + NADPH + H+ + Oxygen <=> this compound + NADP+ + H2O (R10476)
  this compound + NADPH + H+ + Oxygen <=> Versiconal hemiacetal acetate + NADP+ + H2O (R10477)

## Pathways
  Aflatoxin biosynthesis (map00254)
  Metabolic pathways (map01100)
  Biosynthesis of secondary metabolites (map01110)

## Modules
  Aflatoxin biosynthesis, malonyl-CoA => aflatoxin B1 (M00937)

This compound is 1'-Hydroxyversicolorone.
KEGG compound C20503
Also called: Hydroxyversicolorone

## Cross-references
  CAS: 111975-78-1
  PubChem: 172232252
